Reaction catalysed:
- GDP-alpha-D-glucose + H2O = D-glucose + GDP + H(+)
Rhea reactions: GDP-alpha-D-glucose + H2O = D-glucose + GDP + H(+) (RHEA:15049)

This is EC 3.2.1.42, GDP-glucosidase.
Class: Hydrolases (EC 3.-.-.-) > Glycosylases (EC 3.2.-.-) > Glycosidases, i.e. enzymes hydrolyzing O- and S-glycosyl compounds (EC 3.2.1.-)
